Automatic matches of the figure's words to Homo sapiens gene names (unchecked): PARP1, NAMPT, CD38, SIRT1

Caption: Schematic illustration of NAD+ metabolism pathways in diabetes
Paper: Dysregulation of Niacin-Derived NAD+ Salvage Pathway Markers (CD38, NAMPT, SIRT1) Across Albuminuria Stages in Type 2 Diabetes. Bader Huwaimel, et al. Medicina (Kaunas). 2025 Dec;61(12). PMC12735112, F1
Pathway figure: Dysregulation of Niacin-Derived NAD+ Salvage Pathway Markers (CD38, NAMPT, SIRT1) Across Albuminuria Stages in Type 2 Diabetes
